Functional roles, each with the reactions it catalyses.

Two-component response regulator SA14-24
  rxn13784: (nothing) <=> RNA transcription
Two-component sensor kinase SA14-24
  rxn13784: (nothing) <=> RNA transcription
Heme ABC type transporter HtsABC, heme-binding protein
  rxn05148: H2O [inside] + ATP [inside] + Heme [outside] => ADP [inside] + Phosphate [inside] + Heme [inside] + H+ [inside]
  rxn05188: H2O [inside] + ATP [inside] + Ferrichrome [outside] => ADP [inside] + Phosphate [inside] + H+ [inside] + Ferrichrome [inside]
Heme ABC type transporter HtsABC, permease protein HtsB
  rxn05148: H2O [inside] + ATP [inside] + Heme [outside] => ADP [inside] + Phosphate [inside] + Heme [inside] + H+ [inside]
  rxn05188: H2O [inside] + ATP [inside] + Ferrichrome [outside] => ADP [inside] + Phosphate [inside] + H+ [inside] + Ferrichrome [inside]
Heme ABC type transporter HtsABC, permease protein HtsC
  rxn05148: H2O [inside] + ATP [inside] + Heme [outside] => ADP [inside] + Phosphate [inside] + Heme [inside] + H+ [inside]
  rxn05188: H2O [inside] + ATP [inside] + Ferrichrome [outside] => ADP [inside] + Phosphate [inside] + H+ [inside] + Ferrichrome [inside]
Iron compound ABC uptake transporter ATP-binding protein
  rxn05188: H2O [inside] + ATP [inside] + Ferrichrome [outside] => ADP [inside] + Phosphate [inside] + H+ [inside] + Ferrichrome [inside]
Iron compound ABC uptake transporter permease protein
  rxn05188: H2O [inside] + ATP [inside] + Ferrichrome [outside] => ADP [inside] + Phosphate [inside] + H+ [inside] + Ferrichrome [inside]
Iron compound ABC uptake transporter substrate-binding protein
  rxn05188: H2O [inside] + ATP [inside] + Ferrichrome [outside] => ADP [inside] + Phosphate [inside] + H+ [inside] + Ferrichrome [inside]

These steps belong to the SEED subsystem Heme, hemin uptake and utilization systems in GramPositives.
Class: Virulence > Iron Scavenging Mechanisms